# usd to mbl operon

Organism: Bacillus subtilis 168
Source: SubtiWiki

Genes in order:
1. usd (BSU_36430): putative SpoIIID leader peptide
2. spoIIID (BSU_36420): transcriptional regulator
3. mbl (BSU_36410): [a protein]-like protein

Sigma factor: sigE
